Regulon: OB2597_06045 regulon
Organism: Oceanicola batsensis HTCC2597
Source: RegPrecise 3
Regulator type: Transcription factor
Regulation mode: repressor
Size: 2 genes in 2 operons
Method: comparative genomics reconstruction; positions are relative to the first gene's start codon
Biological process: Sugar utilization
Regulator family: LacI
Regulator locus tag: OB2597_06045
Regulog: OB2597_06045 - Rhodobacterales

Regulated operons:
Operon PF00701
  Site: TTCTGGGAACGTTCCCGCAA at -88 (score 6)
  PF00701 (OB2597_06050): Dihydropicolinate synthase-like protein
Operon OB2597_06045
  Site: TTGCGGGAACGTTCCCAGAA at -186 (score 6)
  OB2597_06045: Putative regulator, LacI family
